Type: protein
Organism: Homo sapiens

Curated causal relations that act on it:
1. TYSND1 (Peroxisomal leader peptide-processing protease) up-regulates the activity of [this protein] by cleavage.
  Evidence (PMID 17255948; in vitro): Here, we demonstrate that Tysnd1, a previously uncharacterized protein, is responsible both for the removal of the leader peptide from PTS2 proteins and for the specific processing of PTS1 proteins. All of the identified Tysnd1 substrates catalyze peroxisomal β-oxidation. In vitro cleavage of [this protein], Scp2 and prethiolase by recombinant Tysnd1.
2. SIRT5 (NAD-dependent protein deacylase sirtuin-5, mitochondrial) down-regulates the activity of [this protein] by catalytic activity.
  Evidence (PMID 29491006; Homo sapiens, HEK-293 cell): SIRT5‐mediated desuccinylation inhibits [this protein] activity by suppressing its active dimer formation.

Regulated entity: ACOX1
Identifier: Q15067
Protein name: Peroxisomal acyl-coenzyme A oxidase 1